hsa-miR-374b-3p
Mus musculus, miRTarBase

Content: experimentally tested microRNA to target interactions; genes are those of the organism named

Weak evidence from HITS-CLIP聽, PMID 24038734 (1):
Txlna
